Autophagy PCR chip and KEGG PATHWAY database analysis
Myoglobin Mediates Autophagy of NRK-52E in Rat Renal Tubular Epithelial Cells Via the Pink1/Parkin Signaling Pathway. Zhiguo Chen, et al. Med Sci Monit. 2020;26:e923045-1-e923045-12. PMC7391798, F2

Text mining of the figure suggests these Homo sapiens genes: ATF4, MFN1, MFN2, USP30, OPTN, AMBRA1, USP8, NBR1, MITF, TFE3, FIS1, PGAM5, BNIP3, SP1
